# Glutaredoxin-like protein NrdH (nrdH, b2673, UniProt P0AC65)

Organism: Escherichia coli K-12 MG1655
General function: positive regulation of oxidoreductase activity
Specific function: Electron transport system for the ribonucleotide reductase system NrdEF.

## Gene Ontology
Function: cell; cell redox homeostasis; electron carrier activity; positive regulation of oxidoreductase activity; protein disulfide oxidoreductase activity